Proposed mechanism of DCLF/cytokine-induced cytotoxic synergy
Calcium Contributes to the Cytotoxic Interaction Between Diclofenac and Cytokines. Ashley R. Maiuri, et al. Toxicol Sci. 2016 Feb;149(2):372-384. PMC4900219, F10

Proposed mechanism of DCLF/cytokine-induced cytotoxic synergy. DCLF treatment causes early activation of the ER stress response pathway (). ER stress results in release of Ca++ from the ER via IP3 receptors, leading to an increase in cytoplasmic free Ca++ (). Ca++ released from the ER during ER stress can participate in a feedback amplification loop, leading to persistent ER stress, which is known to be associated with apoptosis (). Consistent with its induction of the ER stress pathway, DCLF treatment caused an increase in intracellular Ca++. Although not shown in the diagram, TNF/IFN treatment caused a delayed enhancement of the DCLF-mediated increase in intracellular Ca++. The increase in intracellular free Ca++ contributes to the cytotoxic DCLF/cytokine interaction not only by contributing to persistent ER stress but also by activating JNK and ERK. TNF treatment causes modest, early activation of JNK that is transient in the absence of DCLF but persistent in its presence (). Persistent activation of JNK is essential for DCLF/TNF-induced apoptosis presumably by contributing to mitochondrial permeability transition (; ).DCLF-induced activation of JNK contributes to activation of ERK which plays a role in the IFN-mediated enhancement of DCLF/TNF-induced cytotoxicity (). IFN alone leads to phosphorylation of STAT-1 at Tyr 701 which allows translocation of STAT-1 from the cytoplasm to the nucleus. Translocation allows STAT-1 to be phosphorylated at Ser 727 (), leading to full activation. In our model, dual phosphorylation of STAT-1 occurs through exposure to IFN only in the presence of DCLF and is mediated through ERK which is activated in response to DCLF. Full STAT-1 activation enhances apoptosis caused by the interaction of DCLF and TNF. Abbreviations: ER, endoplasmic reticulum; IP3R, inositol trisphosphate receptor; Ca++, calcium; JNK, c-Jun N-terminal kinase; TNF, tumor necrosis factor-alpha; ERK, extracellular signal-regulated kinase; STAT-1, signal transducer and activator of transcription; S727, serine 727; T701, tyrosine 701; IFN, interferon gamma.

Automatic matches of the figure's words to Homo sapiens gene names (unchecked): CAT, TNF, STAT1
